# Myelin membrane
Organism: Homo sapiens
Source: UniProt location, location

Members (5):
- MBP, MPZ, PLLP, PLP1, SIRT2